Tricarboxylic acid cycle in Rickettsia australis

Class: Carbohydrate metabolism

Sub-pathway: isocitrate from oxaloacetate
Step 1 of 2: Citrate synthase, gene gltA, UniProt P51039, EC 2.3.3.16
  oxaloacetate + acetyl-CoA + H2O = citrate + CoA + H(+) [RHEA:16845]
